A drug

Properties
* Formula: C16H32O2
* Exact mass: 256.2402
* Mol weight: 256.42

Efficacy
* Diagnostic aid (ultrasound contrast medium)

This drug is Palmitic acid (NF).
KEGG drug D05341

Comment
* Component of Leovist (TN)
* Same as: C00249

Cross-references
* CAS: 57-10-3
* PubChem: 47207027
* PDB-CCD: PLM[PDBj]
* LigandBox: D05341
* NIKKAJI: J1.378A
